Amino-acid acetyltransferase (argA, b2818, UniProt P0A6C5); also called N-acetylglutamate synthase, AGS, NAGS

Organism: Escherichia coli K-12 MG1655
EC: 2.3.1.1
Location: Cytoplasm (Probable)
General function: Involved in cellular amino acid biosynthetic process
Specific function: Acetyl-CoA + L-glutamate = CoA + N-acetyl-L- glutamate

Reactions:
Acetyl-CoA + L-Glutamic acid + L-Glutamate <=> N-Acetyl-L-alanine + Coenzyme A + Hydrogen ion + N-Acetylglutamic acid

Metabolites:
Acetyl-CoA; Coenzyme A; Hydrogen ion; L-Glutamate; N-Acetyl-L-alanine; N-Acetylglutamic acid

Gene Ontology:
Component: cell part; cytoplasm; intracellular part
Function: acetyl-CoA:L-glutamate N-acetyltransferase activity; acetyltransferase activity; acyltransferase activity; catalytic activity; N-acetyltransferase activity; transferase activity; transferase activity, transferring acyl groups; transferase activity, transferring acyl groups other than amino-acyl groups
Process: arginine biosynthetic process; arginine metabolic process; cellular amino acid and derivative metabolic process; cellular amino acid biosynthetic process; cellular amino acid metabolic process; cellular metabolic process; glutamine family amino acid metabolic process; metabolic process

References:
PMID 9278503, PMID 3320971, PMID 16738553, PMID 9572954